L-tryptophan biosynthesis in Arabidopsis thaliana (Mouse-ear cress)

Class: Amino-acid biosynthesis

Sub-pathway: L-tryptophan from chorismate
Step 1 of 5: Anthranilate synthase alpha subunit 1, chloroplastic, gene ASA1 (At5g05730), UniProt P32068, EC 4.1.3.27
  anthranilate + pyruvate + L-glutamate + H(+) => chorismate + L-glutamine [RHEA:21732] PMID:7972519
  Cofactors: Mg(2+)
  Regulation: Feedback inhibition by tryptophan.
  Location: Plastid, chloroplast
  Evidence for the pathway: experimental (PMID:7972519)
Step 1 of 5: Anthranilate synthase alpha subunit 2, chloroplastic, gene ASA2 (At2g29690), UniProt P32069, EC 4.1.3.27
  chorismate + L-glutamine = anthranilate + pyruvate + L-glutamate + H(+) [RHEA:21732]
  Regulation: Feedback inhibition by tryptophan.
  Location: Plastid, chloroplast
  Function: Part of a heterotetrameric complex that catalyzes the two-step biosynthesis of anthranilate, an intermediate in the biosynthesis of L-tryptophan. In the first step, the glutamine-binding beta subunit of anthranilate synthase (AS) provides the glutamine amidotransferase activity which generates ammonia as a substrate that, along with chorismate, is used in the second step, catalyzed by the large alpha subunit of AS to produce anthranilate (By similarity).
Step 1 of 5: Anthranilate synthase beta subunit 1, chloroplastic, gene ASB1 (At1g25220), UniProt Q42565, EC 4.1.3.27
  chorismate + L-glutamine = anthranilate + pyruvate + L-glutamate + H(+) [RHEA:21732]
  Location: Plastid, chloroplast
  Function: Part of a heterotetrameric complex that catalyzes the two-step biosynthesis of anthranilate, an intermediate in the biosynthesis of L-tryptophan. In the first step, the glutamine-binding beta subunit of anthranilate synthase (AS) provides the glutamine amidotransferase activity which generates ammonia as a substrate that, along with chorismate, is used in the second step, catalyzed by the large alpha subunit of AS to produce anthranilate. Plays an important regulatory role in auxin production via the tryptophan-dependent biosynthetic pathway.
Step 1 of 5: Anthranilate synthase beta subunit 2, chloroplastic, gene ASB2 (At5g57890), UniProt Q9FJM5, EC 4.1.3.27
  chorismate + L-glutamine = anthranilate + pyruvate + L-glutamate + H(+) [RHEA:21732]
  Regulation: Feedback inhibition by tryptophan.
  Location: Plastid, chloroplast
Step 2 of 5: Anthranilate phosphoribosyltransferase, chloroplastic, gene PAT1 (At5g17990), UniProt Q02166, EC 2.4.2.18
  N-(5-phospho-beta-D-ribosyl)anthranilate + diphosphate = 5-phospho-alpha-D-ribose 1-diphosphate + anthranilate [RHEA:11768]
  Cofactors: Mg(2+)
  Location: Plastid, chloroplast
Step 3 of 5: N-(5'-phosphoribosyl)anthranilate isomerase 1, chloroplastic, gene PAI1 (At1g07780), UniProt Q42440, EC 5.3.1.24
  N-(5-phospho-beta-D-ribosyl)anthranilate => 1-(2-carboxyphenylamino)-1-deoxy-D-ribulose 5-phosphate [RHEA:21540] PMID:7773017
  Location: Plastid, chloroplast
  Function: Catalyzes the conversion of 5-phosphoribosylanthranilate to l-(O-carboxyphenylamino)-l-deoxyribulose-5-phosphate, which is the third step of the tryptophan biosynthetic pathway.
  Evidence for the pathway: curator inference (PMID:7773017)
Step 3 of 5: N-(5'-phosphoribosyl)anthranilate isomerase 2, chloroplastic, gene PAI2 (At5g05590), UniProt Q42527, EC 5.3.1.24
  N-(5-phospho-beta-D-ribosyl)anthranilate = 1-(2-carboxyphenylamino)-1-deoxy-D-ribulose 5-phosphate [RHEA:21540]
  Location: Plastid, chloroplast
Step 3 of 5: N-(5'-phosphoribosyl)anthranilate isomerase 3, chloroplastic, gene PAI3 (At1g29410), UniProt Q8LPI9, EC 5.3.1.24
  N-(5-phospho-beta-D-ribosyl)anthranilate = 1-(2-carboxyphenylamino)-1-deoxy-D-ribulose 5-phosphate [RHEA:21540]
  Location: Plastid, chloroplast
Step 4 of 5: Indole-3-glycerol phosphate synthase, chloroplastic, gene IGPS (At2g04400), UniProt P49572, EC 4.1.1.48
  1-(2-carboxyphenylamino)-1-deoxy-D-ribulose 5-phosphate + H(+) = (1S,2R)-1-C-(indol-3-yl)glycerol 3-phosphate + CO2 + H2O [RHEA:23476] PMID:7610197
  Location: Plastid, chloroplast
Step 5 of 5: Tryptophan synthase alpha chain, gene TRPA1 (At4g02610), UniProt O22765, EC 4.2.1.20, 4.1.2.8
  (1S,2R)-1-C-(indol-3-yl)glycerol 3-phosphate + L-serine = D-glyceraldehyde 3-phosphate + L-tryptophan + H2O [RHEA:10532] PMID:18844775
  (1S,2R)-1-C-(indol-3-yl)glycerol 3-phosphate = indole + D-glyceraldehyde 3-phosphate [RHEA:14081] PMID:18844775
  Location: Cytoplasm
Step 5 of 5: Tryptophan synthase alpha chain, chloroplastic, gene TSA1 (At3g54640), UniProt Q42529, EC 4.2.1.20, 4.1.2.8
  (1S,2R)-1-C-(indol-3-yl)glycerol 3-phosphate + L-serine = D-glyceraldehyde 3-phosphate + L-tryptophan + H2O [RHEA:10532]
  (1S,2R)-1-C-(indol-3-yl)glycerol 3-phosphate => indole + D-glyceraldehyde 3-phosphate [RHEA:14081]
  Location: Plastid, chloroplast stroma
  Function: The alpha subunit is responsible for the aldol cleavage of indoleglycerol phosphate to indole and glyceraldehyde 3-phosphate. Required for tryptophan biosynthesis. Contributes to the tryptophan-independent indole biosynthesis, and possibly to auxin production.
Step 5 of 5: Tryptophan synthase beta chain 1, chloroplastic, gene TSB1 (At5g54810), UniProt P14671, EC 4.2.1.20
  (1S,2R)-1-C-(indol-3-yl)glycerol 3-phosphate + L-serine = D-glyceraldehyde 3-phosphate + L-tryptophan + H2O [RHEA:10532]
  Cofactors: pyridoxal 5'-phosphate
  Location: Plastid, chloroplast
  Function: The beta subunit is responsible for the synthesis of L-tryptophan from indole and L-serine.
Step 5 of 5: Tryptophan synthase beta chain 2, chloroplastic, gene TSB2 (At4g27070), UniProt P25269, EC 4.2.1.20
  (1S,2R)-1-C-(indol-3-yl)glycerol 3-phosphate + L-serine = D-glyceraldehyde 3-phosphate + L-tryptophan + H2O [RHEA:10532]
  Cofactors: pyridoxal 5'-phosphate
  Location: Plastid, chloroplast
